epsilon-viniferin
Homo sapiens, Comparative Toxicogenomics Database, MeSH C091891

Epsilon-viniferin results in decreased activity of protein:
- CYP1A1, CYP1A2, CYP1B1, CYP2A6, CYP2B6, CYP2E1, CYP3A4 (PMID 12818727)
- ABCC1 (PMID 16827148)

Epsilon-viniferin results in increased expression of mRNA:
- LDLR (PMID 22153697)

Interactions in context:
- epsilon-viniferin inhibits the reaction [ABCC1 protein results in increased transport of 2',7'-bis-(carboxypropyl)-5(6)-carboxyfluorescein] (PMID 16827148)
- epsilon-viniferin inhibits the reaction [N-Formylmethionine Leucyl-Phenylalanine results in increased phosphorylation of AKT1 protein] (PMID 34144024)
- epsilon-viniferin inhibits the reaction [N-Formylmethionine Leucyl-Phenylalanine results in increased secretion of CTSG protein] (PMID 34144024)
- epsilon-viniferin inhibits the reaction [N-Formylmethionine Leucyl-Phenylalanine results in increased phosphorylation of MAPK1 protein] (PMID 34144024)
- epsilon-viniferin inhibits the reaction [N-Formylmethionine Leucyl-Phenylalanine results in increased phosphorylation of MAPK3 protein] (PMID 34144024)
- epsilon-viniferin inhibits the reaction [N-Formylmethionine Leucyl-Phenylalanine results in increased phosphorylation of SRC protein] (PMID 34144024)

Effects on cell and tissue processes:
- epsilon-viniferin inhibits the reaction [N-Formylmethionine Leucyl-Phenylalanine affects cellular calcium ion homeostasis], in Neutrophils, Intracellular Space (PMID 34144024)
- epsilon-viniferin results in increased positive regulation of cell death, in HL-60 Cells (PMID 16158945)
- epsilon-viniferin results in increased positive regulation of cell death, in Mouth, Epithelial Cells, Cell Line, Tumor (PMID 16158945)
- epsilon-viniferin results in increased positive regulation of cell death, in Submandibular Gland, Cell Line, Tumor (PMID 16158945)
- epsilon-viniferin results in increased positive regulation of cell death, in Gingiva, Fibroblasts, Cells, Cultured (PMID 16158945)
- epsilon-viniferin results in increased positive regulation of cell death, in Dental Pulp, Cells, Cultured (PMID 16158945)
- epsilon-viniferin results in increased positive regulation of cell death, in Periodontal Ligament, Fibroblasts, Cells, Cultured (PMID 16158945)
- epsilon-viniferin inhibits the reaction [[N-Formylmethionine Leucyl-Phenylalanine results in increased superoxide anion generation] which results in increased abundance of Superoxides], in Neutrophils (PMID 34144024)
- tryptophyl-arginyl-tryptophyl-tryptophyl-tryptophyl-tryptophanamide promotes the reaction [epsilon-viniferin inhibits the reaction [[N-Formylmethionine Leucyl-Phenylalanine results in increased superoxide anion generation] which results in increased abundance of Superoxides]], in Neutrophils (PMID 34144024)
